Regulon: LacR regulon
Species: Bifidobacterium animalis subsp. lactis AD011
Database: RegPrecise 3
Biological process: Lactose utilization
Effector: Lactose
Regulator family: LacI
Regulator locus tag: BLA_0455
Regulog: LacR - Bifidobacteriaceae
Regulator type: Transcription factor
Size: 1 genes in 1 operons
Method: comparative genomics reconstruction; positions are relative to the first gene's start codon

Regulated operons:
Operon lacZ
  Sites: CATGATTTACTAAATTTGT at -265 (score 4.4); AATAGTTTACTATTGCGTA at -87 (score 3.7)
  lacZ (BLA_0454): Beta-galactosidase (EC 3.2.1.23)
